Curated chemical-gene interactions, Comparative Toxicogenomics Database
Organism: organism not stated

The compound results in increased expression of mRNA:
- CDKN1A (PMID 18230616)

Compound: P61A6 compound (MeSH C585533)
